Relations of Homo sapiens FAR2 in HumanCyc, through Pathway Commons
Pathway Commons derived these pairs by rule from the database's reactions. Any PMIDs belong to those reactions, and may not test the pair.

FAR2 catalyses a step that follows the step catalysed by ACSBG1; ACSBG2; ACSL1 [PMID 10548543, 15220348, 17379924, 17681178]; ACSL3 [PMID 10548543, 15220348, 17379924, 17681178, 28193492]; CPT1A [PMID 9691089]; CPT1B [PMID 9344464]; CPT1C; CPT2 [PMID 1528846]; SLC27A2 [PMID 10198260].
FAR2 catalyses a step that precedes the step catalysed by AACS [PMID 7061490, 12623130, 15220348, 20102333, 23396451]; ABHD14B [PMID 31478652]; ACAA1 [PMID 6766863, 11330072]; ACAA2 [PMID 18371312]; ACAT1 [PMID 5725512, 17371050]; ACAT2 [PMID 15733928]; ACLY [PMID 1371749, 15220348, 22102020, 22718913, 23932781, 24286864 and 3 more]; ACSBG1 [PMID 10954726, 12975357, 15220348, 16371355]; ACSBG2 [PMID 10954726, 12975357, 15220348, 16371355]; ACSF3 [PMID 21846720]; ACSL1 [PMID 10548543, 15220348, 17379924, 17681178]; ACSL3 [PMID 10548543, 11889465, 12525535, 15220348, 17379924, 17681178 and 2 more]; ACSL6 [PMID 10548543, 15220348, 15655248, 17379924, 17681178]; ACSM1 [PMID 10434065, 11470804]; ACSM3; ACSM4; ACSM5; ACSM6; ACSS1; ACSS2 [PMID 10843999, 15220348]; ACSS3; ALDH1B1; ALDH3A1; ALDH3B1; ALDH3B2.
FAR2 catalyses a step that precedes the step catalysed by ALDH6A1 [PMID 1527093, 10947204]; AWAT1; AWAT2 [PMID 15220348, 15220349, 15671038, 16106050]; BCKDHA [PMID 2365818, 3718468, 9621512]; BCKDHB [PMID 2365818, 3718468, 9621512]; CPT1A [PMID 9691089]; CPT1B [PMID 9344464]; CPT1C; CPT2 [PMID 1528846]; DBT [PMID 2365818, 3718468, 9621512]; DHTKD1 [PMID 23141293]; DLD [PMID 2365818, 3718468, 9621512]; HADHB [PMID 7639525]; SCP2 [PMID 10706581]; SLC27A2 [PMID 10198260, 10479480, 10749848, 11980911, 15220348, 21683154 and 1 more]; SLC27A4 [PMID 15653672]; SLC27A5 [PMID 10479480, 10749848, 11980911, 15220348].
FAR2 controls consumption of palmitoyl-CoA(4-) [PMID 15220348].
FAR2 controls production of hexadecanal.